Cobalamin regulon
Clostridium novyi NT, RegPrecise 3

Biological process: Cobalamin biosynthesis
Effector: Adenosylcobalamin
Regulator family: RF00174
Regulog: Cobalamin - Clostridiaceae
Regulator type: RNA regulatory element
Size: 25 genes in 3 operons
Method: comparative genomics reconstruction; positions are relative to the first gene's start codon

Regulated operons:
Operon cobT-cobU-cobS-cobC-cbiP-cbiB-cobD-btuF-btuC-btuD
  Element: AATTAAATAAGTCAT... at -298 (score 107)
  cobT (NT01CX_2077): Nicotinate-nucleotide--dimethylbenzimidazole phosphoribosyltransferase (EC 2.4.2.21)
  cobU (NT01CX_2078): Adenosylcobinamide-phosphate guanylyltransferase (EC 2.7.7.62)
  cobS (NT01CX_2079): Cobalamin synthase
  cobC (NT01CX_2080): Alpha-ribazole-5'-phosphate phosphatase (EC 3.1.3.73)
  cbiP (NT01CX_2081): Cobyric acid synthase
  cbiB (NT01CX_2082): Adenosylcobinamide-phosphate synthase
  cobD (NT01CX_2083): L-threonine 3-O-phosphate decarboxylase (EC 4.1.1.81)
  btuF (NT01CX_2084): Vitamin B12 ABC transporter, B12-binding component BtuF
  btuC (NT01CX_2085): Vitamin B12 ABC transporter, permease component BtuC
  btuD (NT01CX_2086): Vitamin B12 ABC transporter, ATPase component BtuD
Operon cbiM-cbiN-cbiQ-cbiO
  Element: AAAATACATACAAAG... at -349 (score 95.8)
  cbiM (NT01CX_1329): Substrate-specific component CbiM of cobalt ECF transporter
  cbiN (NT01CX_1330): Additional substrate-specific component CbiN of cobalt ECF transporter
  cbiQ (NT01CX_1331): Transmembrane component CbiQ of energizing module of cobalt ECF transporter
  cbiO (NT01CX_1332): ATPase component CbiO of energizing module of cobalt ECF transporter
Operon cbiA-cbiC-cbiD-cbiE-cbiT-cbiL-cbiF-cbiG-cbiH-cbiJ-cbiK
  Element: AAAATTGTATATTAG... at -301 (score 119.1)
  cbiA (NT01CX_0583): Cobyrinic acid A,C-diamide synthase
  cbiC (NT01CX_0582): Cobalt-precorrin-8x methylmutase (EC 5.4.1.2)
  cbiD (NT01CX_0581): Cobalt-precorrin-6 synthase, anaerobic
  cbiE (NT01CX_0580): Cobalt-precorrin-6y C5-methyltransferase (EC 2.1.1.-)
  cbiT (NT01CX_0579): Cobalt-precorrin-6y C15-methyltransferase [decarboxylating] (EC 2.1.1.-)
  cbiL (NT01CX_0578): Cobalt-precorrin-2 C20-methyltransferase (EC 2.1.1.130)
  cbiF (NT01CX_0577): Cobalt-precorrin-4 C11-methyltransferase (EC 2.1.1.133)
  cbiG (NT01CX_0576): Cobalamin biosynthesis protein CbiG
  cbiH (NT01CX_0575): Cobalt-precorrin-3b C17-methyltransferase
  cbiJ (NT01CX_0574): Cobalt-precorrin-6x reductase (EC 1.3.1.54)
  cbiK (NT01CX_0573): Sirohydrochlorin cobaltochelatase CbiK (EC 4.99.1.3)
